Organism: Arabidopsis thaliana (Mouse-ear cress)

Sub-pathway: IMP from AMP
Step 1 of 1: AMP deaminase, gene AMPD (At2g38280), UniProt O80452, EC 3.5.4.6
  AMP + H2O + H(+) = IMP + NH4(+) [RHEA:14777] PMID:16543243
  Cofactors: Zn(2+)
  Regulation: Activated by ATP. Activated by sulfate ions (in vitro). Inhibited by phosphate ions.
  Location: Membrane; Single-pass membrane protein. Microsome membrane
  Function: AMP deaminase plays a critical role in energy metabolism. Essential for the transition from zygote to embryo.

Pathway: IMP biosynthesis via salvage pathway (purine metabolism) in Arabidopsis thaliana (Mouse-ear cress).
